MDM2
Organism: Homo sapiens
Modification: ubiquitination
Protein name: E3 ubiquitin-protein ligase Mdm2

Substrates and sites (the sources may list a subunit or partner of the modifying enzyme):
1. GRK2: Lys19 [HPRD; PMID 17006543]; Lys21 [HPRD; PMID 17006543]; Lys30 [HPRD; PMID 17006543]; Lys31 [HPRD; PMID 17006543]
2. HDAC1: Lys74 [SIGNOR; PMID 26832969]
3. NUB1: Lys159 [SIGNOR; PMID 28099510]
4. RUNX3: Lys94 [SIGNOR; PMID 19808967]
5. TP53: Lys373 [HPRD; PMID 11094089, 17110336]